Amino sugar and nucleotide sugar metabolism in an organism that the file does not name
Subsystem of OptFlux repository model iMF721, a genome-scale metabolic model of an organism that the file does not name. It holds 14 reactions and 12 genes.
The model file names no subsystems; reactions are grouped by the subsystem or pathway that their identifiers have in BiGG, VMH, KEGG or MetaCyc, so a group may be only a fragment of its pathway.

- Acetyl-CoA + D-Glucosamine1-phosphate -> CoA + H+ + N-Acetyl-D-glucosamine1-phosphate in the cytosol. Acetyl-CoA:D-glucosamine-1-phosphate N-acetyltransferase (EC 2.3.1.4), encoded by PSHAa3006.
- UTP + N-Acetyl-D-glucosamine1-phosphate <-> PPi + UDP-N-acetylglucosamine in the cytosol. UTP:N-acetyl-alpha-D-glucosamine-1-phosphate uridylyltransferase (EC 2.7.7.23), encoded by PSHAa3006.
- H2O + UDP-N-acetylglucosamine <-> UDP + N-Acetyl-D-mannosamine in the cytosol. UDP-N-acetyl-D-glucosamine 2-epimerase (EC 5.1.3.14), encoded by PSHAa0466.
- ATP + N-Acetyl-D-mannosamine <-> ADP + N-Acetylmannosamine 6-phosphate in the cytosol. ATP:N-acyl-D-mannosamine 6-phosphotransferase (EC 2.7.1.60), encoded by PSHAb0149.
- N-Acetyl-D-glucosamine 6-phosphate <-> N-Acetylmannosamine 6-phosphate in the cytosol. N-Acetyl-D-glucosamine 6-phosphate 2-epimerase (EC 5.1.3.9), encoded by PSHAb0150.
- Neu5Ac <-> Pyruvate + N-Acetyl-D-mannosamine in the cytosol. N-Acetylneuraminate pyruvate-lyase (EC 2.7.1.59, 4.1.3.3, 4.2.1.66), encoded by PSHAb0156.
- UDP-N-acetylglucosamine + Phosphoenolpyruvate <-> Phosphate + H+ + UDP-N-acetylglucosamine enolpyruvate in the cytosol. Phosphoenolpyruvate:UDP-N-acetyl-D-glucosamine (EC 2.5.1.7), encoded by PSHAa2538.
- NADPH + H+ + UDP-N-acetylglucosamine enolpyruvate -> NADP + UDP-MurNAc in the cytosol. UDP-N-acetylmuramate:NADP+ oxidoreductase (EC 1.1.1.158, 1.3.1.98), encoded by PSHAa2914.
- UDP-N-acetylglucosamine <-> UDP-N-acetyl-D-mannosamine in the cytosol. UDP-N-acetyl-D-glucosamine 2-epimerase (EC 5.1.3.14), encoded by PSHAa0466.
- UDP-N-acetylglucosamine <-> UDP-N-acetyl-D-galactosamine in the cytosol. UDP-N-acetyl-D-glucosamine 4-epimerase (EC 5.1.3.7), encoded by PSHAa0469.
- H2O + Chitobiose <-> 2 N-Acetyl-D-glucosamine in the cytosol. Hexosaminidase (EC 3.2.1.52), encoded by PSHAb0065.
- H2O + N-Acetyl-D-glucosamine 6-phosphate <-> Acetate + D-Glucosamine phosphate in the cytosol. N-Acetyl-D-glucosamine-6-phosphate amidohydrolase (EC 3.5.1.25), encoded by PSHAb0157.
- H2O + D-Glucosamine phosphate -> NH3 + D-fructose-6-phosphate in the cytosol. D-Glucosamine-6-phosphate ketol-isomerase(deaminating) (EC 3.5.99.6), encoded by PSHAb0148.
- D-Glucosamine1-phosphate <-> D-Glucosamine phosphate in the cytosol. D-Glucosamine 1-phosphate 1,6-phosphomutase (EC 5.4.2.10), encoded by PSHAa0872.

Genes: PSHAa3006, PSHAa0466, PSHAb0065, PSHAb0150, PSHAb0157, PSHAa2538, PSHAb0149, PSHAa0469, PSHAb0156, PSHAa2914, PSHAb0148, PSHAa0872